Reaction: H2O + NADP+ + Malondialdehyde <-> H+ + NADPH + 3-Oxopropanoate (SABIO-RK)

Homo sapiens: aldehyde dehydrogenase [NAD(P)+] (EC 1.2.1.5), ALDH3A1 (P30838). Source: Human aldehyde dehydrogenase 3A1 (ALDH3A1): biochemical characterization and immunohistochemical localization in the cornea (PMID 12943535).
  NADP+ + H2O + Malondialdehyde => 3-Oxopropanoate + NADPH + H+; tissue corneal epithelium; rate law Michaelis-Menten; recombinant; pH 8, 25 °C; Vmax 1.142e-05 ± 5.167e-07 mol s^-1 g^-1, Km(Malondialdehyde) 0.00655 ± 0.000501 M, concentration(Malondialdehyde) 0 to 0.065 M, concentration(NADP+) 0.0025 M